EC 5.3.1.15: D-lyxose ketol-isomerase

Reaction catalysed:
- D-lyxose = D-xylulose
Other names: D-lyxose isomerase
Class: Isomerases (EC 5.-.-.-) > Intramolecular oxidoreductases (EC 5.3.-.-) > Interconverting aldoses and ketoses (EC 5.3.1.-)
Rhea reactions: D-lyxose = D-xylulose (RHEA:14201)
Cofactors recorded on its proteins: Mn(2+) (6)

Swiss-Prot proteins (6 in 6 organisms):
- Bacillus subtilis (strain 168): ydaE (P96578)
- Cohnella laeviribosi: A3E7Z6
- Escherichia coli O157:H7: Z5688 (A0A6M7H989)
- Serratia proteamaculans: lyxi (D5MTT1)
- Thermofilum sp. (strain ex4484_79): B6U94_07925 (A0A256XLS3)
- Thermosediminibacter oceani (strain ATCC BAA-1034 / DSM 16646 / JW/IW-1228P): Toce_1877 (D9RZ53)
